UBP1: innate immunity interactions
Curated in InnateDB. Organism: Homo sapiens.

UBP1 interacts with EGR1 (physical association; UBP1 dna). chromatin immunoprecipitation assay, monocyte, peripheral blood, PMID 19374776